Relations of Homo sapiens SLC27A3 in Recon X, through Pathway Commons
Pathway Commons derived these pairs by rule from the database's reactions. Any PMIDs belong to those reactions, and may not test the pair.

SLC27A3 catalyses a step that follows the step catalysed by AACS [PMID 12623130, 16357361, 16868315, 17495600, 17901542]; AANAT [PMID 8661026, 16357361, 16868315, 17495600, 17901542]; ACAT2 [PMID 16357361, 16868315, 17495600, 17901542]; ACOT12 [PMID 6109001, 16357361, 16868315, 16951743, 16951744, 17495600 and 1 more]; ACOT6 [PMID 9153233, 10092594, 10578051, 10817395, 10944470, 11013297 and 8 more]; ACP2 [PMID 3741411, 6884990, 10884298, 12239217, 12543708, 15026425 and 4 more]; ACP3 [PMID 3741411, 6884990, 10884298, 12239217, 12543708, 15026425 and 4 more]; ACP5 [PMID 3741411, 6884990, 10884298, 12239217, 12543708, 15026425 and 4 more]; ACP6 [PMID 3741411, 6884990, 10884298, 12239217, 12543708, 15026425 and 4 more]; ACSL1 [PMID 15292367, 16357361, 16868315, 17495600, 17901542]; ACSL3 [PMID 15292367, 16357361, 16868315, 17495600, 17901542]; ACSL4 [PMID 15292367, 16357361, 16868315, 17495600, 17901542]; AGPAT1 [PMID 16357361, 16868315, 17495600, 17901542]; AGPAT2 [PMID 16357361, 16868315, 17495600, 17901542]; AGPAT4 [PMID 16357361, 16868315, 17495600, 17901542]; AGPAT5 [PMID 16357361, 16868315, 17495600, 17901542]; ALDH1A3 [PMID 6884990, 12810727, 16357361, 16868315, 17495600, 17901542]; ALDH3A1 [PMID 6884990, 12810727, 16357361, 16868315, 17495600, 17901542]; ALDH3B1 [PMID 6884990, 12810727, 16357361, 16868315, 17495600, 17901542]; ALDH3B2 [PMID 6884990, 12810727, 16357361, 16868315, 17495600, 17901542]; ALPG [PMID 3741411, 6884990, 10884298, 12239217, 12543708, 15026425 and 4 more]; ALPI [PMID 3741411, 6884990, 10884298, 12239217, 12543708, 15026425 and 4 more]; ALPL [PMID 3741411, 6884990, 10884298, 12239217, 12543708, 15026425 and 4 more]; ALPP [PMID 3741411, 6884990, 10884298, 12239217, 12543708, 15026425 and 4 more]; ATP1A1 [PMID 8833915, 9159180, 9878842, 10456317, 12856180, 15522816].
SLC27A3 catalyses a step that follows the step catalysed by ATP1A2 [PMID 8833915, 9159180, 9878842, 10456317, 12856180, 15522816]; ATP1A3 [PMID 8833915, 9159180, 9878842, 10456317, 12856180, 15522816]; ATP1A4 [PMID 8833915, 9159180, 9878842, 10456317, 12856180, 15522816]; ATP1B1 [PMID 8833915, 9159180, 9878842, 10456317, 12856180, 15522816]; ATP1B2 [PMID 8833915, 9159180, 9878842, 10456317, 12856180, 15522816]; ATP1B3 [PMID 8833915, 9159180, 9878842, 10456317, 12856180, 15522816]; ATP1B4 [PMID 8833915, 9159180, 9878842, 10456317, 12856180, 15522816]; BAAT [PMID 9153233, 10092594, 10578051, 10817395, 10884298, 10944470 and 10 more]; CHAT [PMID 10861222, 16357361, 16868315, 17495600, 17901542]; CLTRN [PMID 9878842, 12856180, 15522816, 15632147, 18195088, 18400692 and 2 more]; COASY [PMID 16357361, 16868315, 17495600, 17901542]; CPT1A [PMID 44, 1988962, 3955080, 7551818, 7977144, 8214594 and 34 more]; CPT1B [PMID 44, 1988962, 3955080, 7551818, 7977144, 8214594 and 34 more]; CPT1C [PMID 44, 1988962, 3955080, 7551818, 7977144, 8214594 and 34 more]; CPT2 [PMID 44, 1988962, 3955080, 7551818, 7977144, 8214594 and 34 more]; DGAT1 [PMID 11481335, 16357361, 16868315, 17495600, 17901542]; DGAT2 [PMID 11481335, 16357361, 16868315, 17495600, 17901542]; ELOVL4 [PMID 11138005, 15189125, 16357361, 16868315, 17495600, 17901542]; ENPP1 [PMID 3741411, 6884990, 10884298, 12239217, 12543708, 15026425 and 4 more]; FASN [PMID 2669958, 9878842, 11756679, 12856180, 15507492, 15522816 and 4 more]; GNPAT [PMID 9459311, 16357361, 16868315, 17495600, 17901542]; GNPNAT1 [PMID 16357361, 16868315, 17495600, 17901542]; GPAT4 [PMID 16357361, 16868315, 17495600, 17901542]; GPD2 [PMID 1924964, 2009071, 2884217, 7341659, 10843999, 16357361 and 3 more]; HIBCH [PMID 8824301, 15469937, 16357361, 16868315, 17495600, 17762044 and 1 more].
SLC27A3 catalyses a step that follows the step catalysed by HMGCR [PMID 6833883, 16357361, 16868315, 17015489, 17495600, 17901542 and 1 more]; HMGCS1 [PMID 1358203, 16357361, 16868315, 17495600, 17901542]; HMGCS2 [PMID 1358203, 11479731, 15469937, 16357361, 16868315, 17495600 and 2 more]; IDH1 [PMID 1735445, 1988962, 2355017, 6361812, 7892212, 16357361 and 3 more]; IDH2 [PMID 1735445, 1988962, 2355017, 6361812, 7892212, 16357361 and 3 more]; LEFTY1 [PMID 438652, 6173037, 10749848, 10884298, 15026425, 16357361 and 3 more]; MOGAT1 [PMID 16357361, 16868315, 17495600, 17901542]; MOGAT2 [PMID 16357361, 16868315, 17495600, 17901542]; NUDT12 [PMID 3741411, 6884990, 10884298, 12239217, 12543708, 15026425 and 4 more]; OLAH [PMID 9159116, 9878842, 12856180, 15522816]; PIGW [PMID 14517336, 16357361, 16868315, 17495600, 17901542]; PYCR1 [PMID 438652, 6173037, 10749848, 10884298, 15026425, 16357361 and 3 more]; PYCR2 [PMID 438652, 6173037, 10749848, 10884298, 15026425, 16357361 and 3 more]; PYCR3 [PMID 438652, 6173037, 10749848, 10884298, 15026425, 16357361 and 3 more]; RRM1 [PMID 1324004, 2206910, 9878842, 12719981, 12856180, 14722772 and 5 more]; RRM2 [PMID 1324004, 2206910, 9878842, 12719981, 12856180, 14722772 and 5 more]; RRM2B [PMID 1324004, 2206910, 9878842, 12719981, 12856180, 14722772 and 5 more]; SAT1 [PMID 12803540, 16357361, 16868315, 17495600, 17901542]; SAT2 [PMID 12803540, 16357361, 16868315, 17495600, 17901542]; SLC10A2 [PMID 6469982, 7592981, 8132774, 9109432, 9878842, 12851823 and 3 more]; SLC12A1 [PMID 7629105, 8640224, 9878842, 10617769, 12657561, 12739168 and 2 more]; SLC12A3 [PMID 8528245, 8670281, 8812482, 9878842, 12739168, 12856180 and 1 more]; SLC13A1 [PMID 9878842, 10811962, 11161786, 12856180, 15522816]; SLC13A2 [PMID 8946005, 8967342, 9878842, 12177002, 12445824, 12856180 and 1 more]; SLC13A3 [PMID 9878842, 10099705, 10794676, 12856180, 15522816].
SLC27A3 catalyses a step that follows the step catalysed by SLC13A4 [PMID 9878842, 10535998, 12856180, 15522816, 15607730]; SLC13A5 [PMID 8946005, 8967342, 9878842, 12177002, 12445824, 12856180 and 1 more]; SLC17A1 [PMID 8815811, 9878842, 12750889, 12759754, 12811560, 12856180 and 1 more]; SLC17A2 [PMID 8815811, 9878842, 12750889, 12759754, 12811560, 12856180 and 1 more]; SLC17A3 [PMID 8815811, 9878842, 12750889, 12759754, 12811560, 12856180 and 1 more]; SLC17A4 [PMID 8815811, 9878842, 12750889, 12759754, 12811560, 12856180 and 1 more]; SLC1A1 [PMID 9878842, 12856180, 14530974, 15522816]; SLC1A2 [PMID 9878842, 12856180, 14530974, 15522816]; SLC1A4 [PMID 9878842, 11824937, 12856180, 14502423, 14530974, 15522816]; SLC1A5 [PMID 9878842, 12856180, 14530974, 15522816]; SLC1A6 [PMID 9878842, 12856180, 14530974, 15522816]; SLC1A7 [PMID 9878842, 12856180, 14530974, 15522816]; SLC20A1 [PMID 8815811, 9878842, 12750889, 12759754, 12811560, 12856180 and 1 more]; SLC22A5 [PMID 9878842, 10747860, 10891391, 10930503, 11133652, 11325958 and 4 more]; SLC23A1 [PMID 9878842, 10471399, 10556483, 10556521, 10631088, 11396616 and 5 more]; SLC24A2 [PMID 9478004, 9878842, 10484410, 10662833, 11294880, 12379639 and 3 more]; SLC24A3 [PMID 9478004, 9878842, 10484410, 10662833, 11294880, 12379639 and 3 more]; SLC25A16 [PMID 11158296, 14598172, 15469937, 16357361, 16868315, 17242360 and 4 more]; SLC25A20 [PMID 9878842, 10823827, 12856180, 15522816]; SLC27A2 [PMID 9878842, 10479480, 12856180, 15522816, 16357361, 16868315 and 2 more]; SLC27A5 [PMID 9878842, 10479480, 12856180, 15522816]; SLC28A2 [PMID 9878842, 12856180, 12856181, 15522816]; SLC28A3 [PMID 9878842, 12856180, 12856181, 15522816]; SLC33A1 [PMID 16357361, 16868315, 17495600, 17901542]; SLC34A2 [PMID 8815811, 9878842, 12750889, 12759754, 12811560, 12856180 and 1 more].
SLC27A3 catalyses a step that follows the step catalysed by SLC34A3 [PMID 8815811, 9878842, 12750889, 12759754, 12811560, 12856180 and 1 more]; SLC38A1 [PMID 1348489, 1376926, 7534987, 8954799, 9878842, 10391915 and 12 more]; SLC38A2 [PMID 1348489, 7534987, 8954799, 9878842, 10747860, 10891391 and 10 more]; SLC38A3 [PMID 9878842, 10823827, 12845534, 12856180, 15522816, 18195088]; SLC38A4 [PMID 1348489, 1376926, 7534987, 8954799, 9878842, 10391915 and 12 more]; SLC38A5 [PMID 9878842, 10823827, 12845534, 12856180, 15522816, 18195088]; SLC3A1 [PMID 9878842, 12856180, 14770310, 15522816]; SLC3A2 [PMID 1348489, 1376926, 7534987, 8954799, 9878842, 10391915 and 12 more]; SLC4A10 [PMID 9878842, 12856180, 14722772, 15522816]; SLC4A7 [PMID 9878842, 10993873, 11875267, 12856180, 14722772, 15522816]; SLC4A8 [PMID 9878842, 12856180, 14722772, 15522816]; SLC5A1 [PMID 1372904, 2490366, 7537337, 7789985, 8063771, 8559252 and 13 more]; SLC5A10 [PMID 1372904, 1415574, 7537337, 7789985, 8282810, 9878842 and 6 more]; SLC5A11 [PMID 1372904, 7537337, 7789985, 9878842, 12039040, 12133831 and 4 more]; SLC5A12 [PMID 1372904, 1415574, 7537337, 7789985, 8282810, 9878842 and 6 more]; SLC5A2 [PMID 1372904, 1415574, 7537337, 7789985, 8282810, 9878842 and 6 more]; SLC5A3 [PMID 1372904, 1415574, 2490366, 7537337, 7789985, 8063771 and 17 more]; SLC5A5 [PMID 1372904, 2490366, 7537337, 7789985, 8063771, 8559252 and 11 more]; SLC5A7 [PMID 9878842, 11027560, 11068039, 12675135, 12856180, 15522816]; SLC5A9 [PMID 1372904, 1415574, 7537337, 7789985, 8282810, 9878842 and 7 more]; SLC6A1 [PMID 9878842, 12719981, 12856180, 15522816]; SLC6A11 [PMID 9878842, 12719981, 12856180, 15522816]; SLC6A12 [PMID 9878842, 12719981, 12856180, 15522816]; SLC6A13 [PMID 9878842, 12719981, 12856180, 15522816]; SLC6A14 [PMID 1348489, 1376926, 7534987, 8954799, 9878842, 10391915 and 15 more].
SLC27A3 catalyses a step that follows the step catalysed by SLC6A2 [PMID 9878842, 12719981, 12856180, 15522816]; SLC6A20 [PMID 9878842, 12856180, 15522816, 15632147, 18195088, 18400692 and 2 more]; SLC6A3 [PMID 9878842, 12719981, 12856180, 15522816]; SLC6A4 [PMID 9878842, 12719981, 12856180, 15522816]; SLC6A5 [PMID 9878842, 12719981, 12856180, 15522816]; SLC6A6 [PMID 1324004, 2206910, 8010975, 9878842, 12719981, 12856180 and 5 more]; SLC6A7 [PMID 9878842, 12719981, 12856180, 15522816]; SLC6A8 [PMID 9878842, 12719981, 12856180, 15522816]; SLC7A1 [PMID 1348489, 1376926, 7534987, 8954799, 9878842, 10391915 and 12 more]; SLC7A2 [PMID 1348489, 1376926, 7534987, 8954799, 9878842, 10391915 and 12 more]; SLC7A3 [PMID 1348489, 1376926, 7534987, 8954799, 9878842, 10391915 and 12 more]; SLC7A5 [PMID 9878842, 12856180, 14770309, 14770310, 15522816]; SLC7A6 [PMID 9878842, 11546643, 12856180, 14770309, 14770310, 15522816 and 1 more]; SLC7A7 [PMID 9878842, 11546643, 12856180, 14770310, 15522816, 18195088]; SLC7A9 [PMID 9878842, 12811560, 12856180, 15522816]; SLC8A2 [PMID 2484986, 9878842, 12406570, 12856180, 15522816]; SLC9A1 [PMID 2536298, 2581505, 7631746, 7759094, 8199403, 8595899 and 6 more]; SLC9A2 [PMID 2536298, 2581505, 7631746, 7759094, 8199403, 8595899 and 6 more]; SLC9A3 [PMID 2536298, 2581505, 7631746, 7759094, 8199403, 8595899 and 6 more]; SLC9A4 [PMID 2536298, 2581505, 7631746, 7759094, 8199403, 8595899 and 6 more]; SLC9A7 [PMID 9878842, 11279194, 12856180, 15522816, 15522866]; SLC9A8 [PMID 9878842, 11279194, 12856180, 15522816, 15522866]; SOAT1 [PMID 8407899, 15850387, 16357361, 16868315, 17495600, 17901542]; SOAT2 [PMID 16357361, 16868315, 17495600, 17901542]; SPTLC1 [PMID 16357361, 16868315, 17495600, 17901542].
SLC27A3 catalyses a step that follows the step catalysed by SPTLC2 [PMID 16357361, 16868315, 17495600, 17901542].
SLC27A3 catalyses a step that precedes the step catalysed by AACS [PMID 12623130, 16357361, 16868315, 17495600, 17901542]; ABCD1 [PMID 16357361, 16868315, 17495600, 17901542, 18854420]; ABCD2 [PMID 16357361, 16868315, 17495600, 17901542, 18854420]; ACSL1 [PMID 1531127, 9878842, 12856180, 15292367, 15522816, 16357361 and 3 more]; ACSL3 [PMID 1531127, 9878842, 12856180, 15292367, 15522816, 16357361 and 3 more]; ACSL4 [PMID 15292367, 16357361, 16868315, 17495600, 17901542]; ACSL5 [PMID 1531127, 9878842, 12856180, 15522816]; AK1 [PMID 16357361, 16868315, 17495600, 17901542]; AK5 [PMID 9434148, 16357361, 16868315, 17495600, 17901542]; AK7 [PMID 16357361, 16868315, 17495600, 17901542]; ALDH1A3 [PMID 11579996, 11946484, 16357361, 16868315, 17495600, 17901542]; ALDH3A1 [PMID 11579996, 11946484, 16357361, 16868315, 17495600, 17901542]; ALDH3B1 [PMID 11579996, 11946484, 16357361, 16868315, 17495600, 17901542]; ALDH3B2 [PMID 11579996, 11946484, 16357361, 16868315, 17495600, 17901542]; AMPD1 [PMID 1400401, 2345176, 16357361, 16868315, 17495600, 17901542]; AMPD2 [PMID 1400401, 2345176, 16357361, 16868315, 17495600, 17901542]; AMPD3 [PMID 1400401, 2345176, 16357361, 16868315, 17495600, 17901542]; ATP1A1 [PMID 8833915, 9159180, 9878842, 10456317, 12856180, 15522816]; ATP1A2 [PMID 8833915, 9159180, 9878842, 10456317, 12856180, 15522816]; ATP1A3 [PMID 8833915, 9159180, 9878842, 10456317, 12856180, 15522816]; ATP1A4 [PMID 8833915, 9159180, 9878842, 10456317, 12856180, 15522816]; ATP1B1 [PMID 8833915, 9159180, 9878842, 10456317, 12856180, 15522816]; ATP1B2 [PMID 8833915, 9159180, 9878842, 10456317, 12856180, 15522816]; ATP1B3 [PMID 8833915, 9159180, 9878842, 10456317, 12856180, 15522816]; ATP1B4 [PMID 8833915, 9159180, 9878842, 10456317, 12856180, 15522816].
SLC27A3 catalyses a step that precedes the step catalysed by BAAT [PMID 11980911, 16357361, 16868315, 17495600, 17901542]; CLTRN [PMID 9878842, 12856180, 15522816, 15632147, 18195088, 18400692 and 2 more]; CPT1A [PMID 16357361, 16868315, 17495600, 17901542]; CPT1B [PMID 16357361, 16868315, 17495600, 17901542]; CPT1C [PMID 16357361, 16868315, 17495600, 17901542]; CPT2 [PMID 16357361, 16868315, 17495600, 17901542]; CYP4A11 [PMID 7679927, 8274222, 9878842, 11996015, 12856180, 15522816]; FASN [PMID 9759482, 14598172, 16357361, 16868315, 17495600, 17901542 and 1 more]; GPD2 [PMID 1924964, 2009071, 2884217, 7341659, 10843999, 16357361 and 3 more]; LEFTY1 [PMID 438652, 6173037, 10749848, 10884298, 15026425, 16357361 and 3 more]; NT5C2 [PMID 11133996, 16357361, 16868315, 17495600, 17901542]; OLAH [PMID 9159116, 9878842, 12856180, 15522816]; OXSM [PMID 9759482, 14598172, 16357361, 16868315, 17495600, 17901542 and 1 more]; PRPS1 [PMID 16357361, 16868315, 17495600, 17901542]; PRPS2 [PMID 16357361, 16868315, 17495600, 17901542]; PYCR1 [PMID 438652, 6173037, 10749848, 10884298, 15026425, 16357361 and 3 more]; PYCR2 [PMID 438652, 6173037, 10749848, 10884298, 15026425, 16357361 and 3 more]; PYCR3 [PMID 438652, 6173037, 10749848, 10884298, 15026425, 16357361 and 3 more]; RRM1 [PMID 1324004, 2206910, 9878842, 12719981, 12856180, 14722772 and 5 more]; RRM2 [PMID 1324004, 2206910, 9878842, 12719981, 12856180, 14722772 and 5 more]; RRM2B [PMID 1324004, 2206910, 9878842, 12719981, 12856180, 14722772 and 5 more]; SLC10A2 [PMID 6469982, 7592981, 8132774, 9109432, 9878842, 12851823 and 3 more]; SLC12A1 [PMID 7629105, 8640224, 9878842, 10617769, 12657561, 12739168 and 2 more]; SLC12A3 [PMID 8528245, 8670281, 8812482, 9878842, 12739168, 12856180 and 1 more]; SLC13A1 [PMID 9878842, 10811962, 11161786, 12856180, 15522816].
SLC27A3 catalyses a step that precedes the step catalysed by SLC13A2 [PMID 8946005, 8967342, 9878842, 12177002, 12445824, 12856180 and 1 more]; SLC13A3 [PMID 9878842, 10099705, 10794676, 12856180, 15522816]; SLC13A4 [PMID 9878842, 10535998, 12856180, 15522816, 15607730]; SLC13A5 [PMID 8946005, 8967342, 9878842, 12177002, 12445824, 12856180 and 1 more]; SLC17A1 [PMID 8815811, 9878842, 12750889, 12759754, 12811560, 12856180 and 1 more]; SLC17A2 [PMID 8815811, 9878842, 12750889, 12759754, 12811560, 12856180 and 1 more]; SLC17A3 [PMID 8815811, 9878842, 12750889, 12759754, 12811560, 12856180 and 1 more]; SLC17A4 [PMID 8815811, 9878842, 12750889, 12759754, 12811560, 12856180 and 1 more]; SLC1A1 [PMID 9878842, 12856180, 14530974, 15522816]; SLC1A2 [PMID 9878842, 12856180, 14530974, 15522816]; SLC1A4 [PMID 9878842, 11824937, 12856180, 14502423, 14530974, 15522816]; SLC1A5 [PMID 9878842, 12856180, 14530974, 15522816]; SLC1A6 [PMID 9878842, 12856180, 14530974, 15522816]; SLC1A7 [PMID 9878842, 12856180, 14530974, 15522816]; SLC20A1 [PMID 8815811, 9878842, 12750889, 12759754, 12811560, 12856180 and 1 more]; SLC22A5 [PMID 9878842, 10747860, 10891391, 10930503, 11133652, 11325958 and 4 more]; SLC23A1 [PMID 9878842, 10471399, 10556483, 10556521, 10631088, 11396616 and 5 more]; SLC24A2 [PMID 9478004, 9878842, 10484410, 10662833, 11294880, 12379639 and 3 more]; SLC24A3 [PMID 9478004, 9878842, 10484410, 10662833, 11294880, 12379639 and 3 more]; SLC25A20 [PMID 9878842, 10823827, 12856180, 15522816]; SLC27A2 [PMID 9878842, 10479480, 12856180, 15522816, 16357361, 16868315 and 2 more]; SLC27A4 [PMID 9, 2009, 9878842, 10518211, 12856180, 15522816 and 1 more]; SLC27A5 [PMID 9878842, 10479480, 12856180, 15522816]; SLC28A2 [PMID 9878842, 12856180, 12856181, 15522816]; SLC28A3 [PMID 9878842, 12856180, 12856181, 15522816].
SLC27A3 catalyses a step that precedes the step catalysed by SLC34A2 [PMID 8815811, 9878842, 12750889, 12759754, 12811560, 12856180 and 1 more]; SLC34A3 [PMID 8815811, 9878842, 12750889, 12759754, 12811560, 12856180 and 1 more]; SLC38A1 [PMID 1348489, 1376926, 7534987, 8954799, 9878842, 10391915 and 12 more]; SLC38A2 [PMID 1348489, 7534987, 8954799, 9878842, 10747860, 10891391 and 10 more]; SLC38A3 [PMID 9878842, 10823827, 12845534, 12856180, 15522816, 18195088]; SLC38A4 [PMID 1348489, 1376926, 7534987, 8954799, 9878842, 10391915 and 12 more]; SLC38A5 [PMID 9878842, 10823827, 12845534, 12856180, 15522816, 18195088]; SLC3A1 [PMID 9878842, 12856180, 14770310, 15522816]; SLC3A2 [PMID 1348489, 1376926, 7534987, 8954799, 9878842, 10391915 and 12 more]; SLC4A10 [PMID 9878842, 12856180, 14722772, 15522816]; SLC4A7 [PMID 9878842, 10993873, 11875267, 12856180, 14722772, 15522816]; SLC4A8 [PMID 9878842, 12856180, 14722772, 15522816]; SLC5A1 [PMID 1372904, 2490366, 7537337, 7789985, 8063771, 8559252 and 13 more]; SLC5A10 [PMID 1372904, 1415574, 7537337, 7789985, 8282810, 9878842 and 6 more]; SLC5A11 [PMID 1372904, 7537337, 7789985, 9878842, 12039040, 12133831 and 4 more]; SLC5A12 [PMID 1372904, 1415574, 7537337, 7789985, 8282810, 9878842 and 6 more]; SLC5A2 [PMID 1372904, 1415574, 7537337, 7789985, 8282810, 9878842 and 6 more]; SLC5A3 [PMID 1372904, 1415574, 2490366, 7537337, 7789985, 8063771 and 17 more]; SLC5A5 [PMID 1372904, 2490366, 7537337, 7789985, 8063771, 8559252 and 11 more]; SLC5A7 [PMID 9878842, 11027560, 11068039, 12675135, 12856180, 15522816]; SLC5A9 [PMID 1372904, 1415574, 7537337, 7789985, 8282810, 9878842 and 7 more]; SLC6A1 [PMID 9878842, 12719981, 12856180, 15522816]; SLC6A11 [PMID 9878842, 12719981, 12856180, 15522816]; SLC6A12 [PMID 9878842, 12719981, 12856180, 15522816]; SLC6A13 [PMID 9878842, 12719981, 12856180, 15522816].
SLC27A3 catalyses a step that precedes the step catalysed by SLC6A14 [PMID 1348489, 1376926, 7534987, 8954799, 9878842, 10391915 and 15 more]; SLC6A2 [PMID 9878842, 12719981, 12856180, 15522816]; SLC6A20 [PMID 9878842, 12856180, 15522816, 15632147, 18195088, 18400692 and 2 more]; SLC6A3 [PMID 9878842, 12719981, 12856180, 15522816]; SLC6A4 [PMID 9878842, 12719981, 12856180, 15522816]; SLC6A5 [PMID 9878842, 12719981, 12856180, 15522816]; SLC6A6 [PMID 1324004, 2206910, 8010975, 9878842, 12719981, 12856180 and 5 more]; SLC6A7 [PMID 9878842, 12719981, 12856180, 15522816]; SLC6A8 [PMID 9878842, 12719981, 12856180, 15522816]; SLC7A1 [PMID 1348489, 1376926, 7534987, 8954799, 9878842, 10391915 and 12 more]; SLC7A2 [PMID 1348489, 1376926, 7534987, 8954799, 9878842, 10391915 and 12 more]; SLC7A3 [PMID 1348489, 1376926, 7534987, 8954799, 9878842, 10391915 and 12 more]; SLC7A5 [PMID 9878842, 12856180, 14770309, 14770310, 15522816]; SLC7A6 [PMID 9878842, 11546643, 12856180, 14770309, 14770310, 15522816 and 1 more]; SLC7A7 [PMID 9878842, 11546643, 12856180, 14770310, 15522816, 18195088]; SLC7A9 [PMID 9878842, 12811560, 12856180, 15522816]; SLC8A2 [PMID 2484986, 9878842, 12406570, 12856180, 15522816]; SLC9A1 [PMID 2536298, 2581505, 7631746, 7759094, 8199403, 8595899 and 6 more]; SLC9A2 [PMID 2536298, 2581505, 7631746, 7759094, 8199403, 8595899 and 6 more]; SLC9A3 [PMID 2536298, 2581505, 7631746, 7759094, 8199403, 8595899 and 6 more]; SLC9A4 [PMID 2536298, 2581505, 7631746, 7759094, 8199403, 8595899 and 6 more]; SLC9A7 [PMID 9878842, 11279194, 12856180, 15522816, 15522866]; SLC9A8 [PMID 9878842, 11279194, 12856180, 15522816, 15522866].
SLC27A3 controls consumption of coenzyme A(4-) [PMID 15469937, 16357361, 16868315, 17495600, 17762044, 17901542]; trans-vaccenate(1-) [PMID 16357361, 16868315, 17495600, 17901542].
SLC27A3 controls production of adenosine 5'-monophosphate [PMID 16357361, 16868315, 17495600, 17901542].
SLC27A3 controls transport of the chemical Sodium [PMID 9878842, 12856180, 15522816]; hexadecanoic acid [PMID 9878842, 12856180, 15522816].